HEL-S-275: pathway-derived functional interactions
Reactome functional interaction network. Organism: Homo sapiens.

HEL-S-275 is functionally linked, without direction, to [same complex, same reaction] ARPC1A, PSMD14.
HEL-S-275 is functionally linked, without direction, to [same complex, shared input] ACTR2, ARPC1B, ARPC2, ARPC3, ARPC4, PSMD11, PSMD12, PSMD4, RPN2.
HEL-S-275 is functionally linked, without direction, to [same complex] JAK2, PIR, WASF2.
HEL-S-275 is functionally linked, without direction, to [same reaction] NCK1.
HEL-S-275 is functionally linked, without direction, to [shared input] RAC1.